A KEGG ortholog group

## Diseases
  Raine syndrome (H00968)

## Functional classification
  KEGG Orthology (KO) > Brite Hierarchies > Protein families: genetic information processing > Membrane trafficking
  Enzymes > 2. Transferases > 2.7  Transferring phosphorus-containing groups > 2.7.11  Protein-serine/threonine kinases > 2.7.11.1  non-specific serine/threonine protein kinase
  Membrane trafficking > Endoplasmic reticulum (ER) - Golgi transport > Others > Others

Name of this ortholog: extracellular serine/threonine protein kinase FAM20C
KEGG ortholog K21958
Symbol: FAM20C
EC: 2.7.11.1

## Genes in model organisms
  Homo sapiens (human): FAM20C
  Mus musculus (house mouse): Fam20c
  Drosophila melanogaster (fruit fly): CG31145
  Caenorhabditis elegans (nematode): famk-1
  Rattus norvegicus (rat): Fam20c
  Danio rerio (zebrafish): fam20cl, fam20cb, fam20ca

## References
  Tagliabracci VS et al. A Single Kinase Generates the Majority of the Secreted Phosphoproteome. Cell 161:1619-32 (2015) PMID:26091039
